Curated chemical-gene interactions, Comparative Toxicogenomics Database
Organism: Mus musculus

Interactions in context:
- [Aflatoxin B1 co-treated with the compound] inhibits the reaction [Lipopolysaccharides results in increased expression of CD14 protein] (PMID 22445859)
- [Aflatoxin B1 co-treated with the compound] results in decreased expression of CD14 protein (PMID 22445859)
- the compound inhibits the reaction [Lipopolysaccharides results in increased secretion of IL10 protein] (PMID 22445859)
- [the compound co-treated with Aflatoxin B1] inhibits the reaction [Lipopolysaccharides results in increased secretion of IL12B protein] (PMID 22445859)
- the compound inhibits the reaction [Lipopolysaccharides results in increased secretion of IL12B protein] (PMID 22445859)
- [aflatoxin G1 co-treated with the compound] inhibits the reaction [Lipopolysaccharides results in increased secretion of IL12B protein] (PMID 22445859)
- [the compound co-treated with Aflatoxin B1] promotes the reaction [Lipopolysaccharides results in increased secretion of IL6 protein] (PMID 22445859)
- the compound promotes the reaction [Lipopolysaccharides results in increased secretion of IL6 protein] (PMID 22445859)
- the compound inhibits the reaction [Lipopolysaccharides results in increased expression of TLR2 protein] (PMID 22445859)
- [the compound co-treated with Aflatoxin B1] inhibits the reaction [Lipopolysaccharides results in increased secretion of TNF protein] (PMID 22445859)

Compound: aflatoxin B2 (MeSH C029753)
